Data on one enzyme class from the literature (BRENDA) (part 11 of 20)
Reaction: 2 pyruvate = 2-acetolactate + CO2

IC50 (continued):
- 0.00669 mM for N-[[5-bromo-4-(bromomethyl)pyrimidin-2-yl]carbamoyl]-2-[(2-chloroethoxy)methyl]benzenesulfonamide (pH 7.5, 22°C); Escherichia coli [Yu 2007]
- 0.0067 mM for 2-[(4,6-dimethoxypyrimidin-2-yl)sulfanyl]-6-ethoxybenzoic acid; Saccharomyces cerevisiae [He 2007]
- 0.0067 mM for ethyl 2-([[5-bromo-4-(methoxymethyl)pyrimidin-2-yl]carbamoyl]sulfamoyl)benzoate (pH 7.5, 22°C); Escherichia coli [Yu 2007]
- 0.00678 mM for ethyl 2-[[(5-bromo-4,6-dimethylpyrimidin-2-yl)carbamoyl]sulfamoyl]benzoate (pH 7.5, 22°C); Escherichia coli [Yu 2007]
- 0.0068 mM for 2-[(4,6-dimethoxypyrimidin-2-yl)sulfanyl]benzoic acid; Saccharomyces cerevisiae [He 2007]
- 0.0068 mM for ethyl 2-[[(5-bromo-4-chloro-6-methoxypyrimidin-2-yl)carbamoyl]sulfamoyl]benzoate (pH 7.5, 22°C); Escherichia coli [Yu 2007]
- 0.00684 mM for 2-acetyl-6-[(4,6-dimethoxypyrimidin-2-yl)oxy]benzoic acid; Saccharomyces cerevisiae [He 2007]
- 0.00686 mM for methyl 2-([[4-chloro-6-(methylamino)-1,3,5-triazin-2-yl]carbamoyl]sulfamoyl)benzoate (pH 7.5, 22°C); Escherichia coli [Yu 2007]
- 0.00689 mM for 2-[(4,6-dimethoxypyrimidin-2-yl)oxy]-6-methylbenzoic acid; Saccharomyces cerevisiae [He 2007]
- 0.00693 mM for 2-chloro-N-[(4,6-dimethoxypyrimidin-2-yl)carbamoyl]benzenesulfonamide (pH 7.5, 22°C); Escherichia coli [Yu 2007]
- 0.00696 mM for 2-[(4,6-dimethoxypyrimidin-2-yl)oxy]-6-(trifluoromethoxy)benzoic acid; Saccharomyces cerevisiae [He 2007]
- 0.00697 mM for imazaquin (37°C); Bacillus anthracis [Kalme 2008]
- 0.00697 mM for N-[[5-bromo-4-(dibromomethyl)pyrimidin-2-yl]carbamoyl]-2-[(2-chloroethoxy)methyl]benzenesulfonamide (pH 7.5, 22°C); Escherichia coli [Yu 2007]
- 0.00699 mM for 2-[(4,6-dimethoxypyrimidin-2-yl)sulfanyl]-6-iodobenzoic acid; Saccharomyces cerevisiae [He 2007]
- 0.007 mM for 2-amino-6-[(4,6-dimethoxypyrimidin-2-yl)oxy]benzoic acid; Saccharomyces cerevisiae [He 2007]
- 0.007 mM for chlorimuronethyl (37°C); Bacillus anthracis [Kalme 2008]
- 0.00703 mM for ethyl 2-[[(5-bromo-4,6-dimethoxypyrimidin-2-yl)carbamoyl]sulfamoyl]benzoate (pH 7.5, 22°C); Escherichia coli [Yu 2007]
- 0.00705 mM for 2-[(4,6-dimethoxypyrimidin-2-yl)oxy]-6-ethoxybenzoic acid; Saccharomyces cerevisiae [He 2007]
- 0.00705 mM for 2-[(4,6-dimethoxypyrimidin-2-yl)sulfanyl]-6-methoxybenzoic acid; Saccharomyces cerevisiae [He 2007]
- 0.00709 mM for ethyl 2-[[(4-chloro-6-methylpyrimidin-2-yl)carbamoyl]sulfamoyl]benzoate (pH 7.5, 22°C); Escherichia coli [Yu 2007]
- 0.0071 mM for methyl 2-[[(4-methoxy-6-methyl-1,3,5-triazin-2-yl)carbamoyl]sulfamoyl]benzoate (pH 7.5, 22°C); Escherichia coli [Yu 2007]
- 0.00711 mM for 2-[(4,6-dimethoxypyrimidin-2-yl)oxy]-6-(ethylsulfanyl)benzoic acid; Saccharomyces cerevisiae [He 2007]
- 0.00711 mM for ethyl 2-[([4-[(acryloyloxy)methyl]-5-bromopyrimidin-2-yl]carbamoyl)sulfamoyl]benzoate (pH 7.5, 22°C); Escherichia coli [Yu 2007]
- 0.00712 mM for 2-[[(4-chloro-6-methoxypyrimidin-2-yl)carbamoyl]sulfamoyl]-N,N-dimethylbenzamide (pH 7.5, 22°C); Escherichia coli [Yu 2007]
- 0.00714 mM for 2-acetyl-6-[(4,6-dimethoxypyrimidin-2-yl)sulfanyl]benzoic acid; Saccharomyces cerevisiae [He 2007]
- 0.00719 mM for 2-(difluoromethoxy)-6-[(4,6-dimethoxypyrimidin-2-yl)oxy]benzoic acid; Saccharomyces cerevisiae [He 2007]
- 0.0072 mM for 2-[(4,6-dimethoxypyrimidin-2-yl)oxy]-5-hydroxybenzoic acid; Saccharomyces cerevisiae [He 2007]
- 0.0073 mM for 2-[(4,6-dimethoxypyrimidin-2-yl)oxy]-6-fluorobenzoic acid; Saccharomyces cerevisiae [He 2007]
- 0.00733 mM for methyl 2-([[4-(methylamino)-6-(propylsulfanyl)-1,3,5-triazin-2-yl]carbamoyl]sulfamoyl)benzoate (pH 7.5, 22°C); Escherichia coli [Yu 2007]
- 0.00736 mM for 2-[(4,6-dimethoxypyrimidin-2-yl)oxy]-6-methoxybenzoic acid; Saccharomyces cerevisiae [He 2007]
- 0.0074 mM for 2-bromo-6-[(4,6-dimethoxypyrimidin-2-yl)sulfanyl]benzoic acid; Saccharomyces cerevisiae [He 2007]
- 0.00746 mM for 2-(2-chloroethoxy)-N-[(4,6-dimethoxypyrimidin-2-yl)carbamoyl]benzenesulfonamide (pH 7.5, 22°C); Escherichia coli [Yu 2007]
- 0.00749 mM for 2-chloro-6-[(4,6-dimethoxypyrimidin-2-yl)sulfanyl]benzoic acid; Saccharomyces cerevisiae [He 2007]
- 0.0075 mM for L-valine (mutant S27A, pH 7.5, 37°C); Mycobacterium tuberculosis [Choi 2010]
- 0.00753 mM for 2-[(4,6-dimethoxypyrimidin-2-yl)sulfanyl]-6-methylbenzoic acid; Saccharomyces cerevisiae [He 2007]
- 0.00757 mM for 2-[(4,6-dimethoxypyrimidin-2-yl)oxy]-6-(methylsulfanyl)benzoic acid; Saccharomyces cerevisiae [He 2007]
- 0.00762 mM for 2-chloro-6-[(4,6-dimethoxypyrimidin-2-yl)oxy]benzoic acid; Saccharomyces cerevisiae [He 2007]
- 0.00766 mM for 2-[(4,6-dimethoxypyrimidin-2-yl)oxy]-6-iodobenzoic acid; Saccharomyces cerevisiae [He 2007]
- 0.00767 mM for 2-[(4,6-dimethoxypyrimidin-2-yl)sulfanyl]-6-fluorobenzoic acid; Saccharomyces cerevisiae [He 2007]
- 0.00768 mM for 2-[(4,6-dimethoxypyrimidin-2-yl)sulfanyl]-6-(methylsulfanyl)benzoic acid; Saccharomyces cerevisiae [He 2007]
- 0.00769 mM for N-[(4-chloro-6-methoxypyrimidin-2-yl)carbamoyl]-2-nitrobenzenesulfonamide (pH 7.5, 22°C); Escherichia coli [Yu 2007]
- 0.0077 mM for 2-[(4,6-dimethoxypyrimidin-2-yl)oxy]-6-phenoxybenzoic acid; Saccharomyces cerevisiae [He 2007]
- 0.0078 mM for 3-[(4,6-dimethoxypyrimidin-2-yl)oxy]biphenyl-2-carboxylic acid; Saccharomyces cerevisiae [He 2007]
- 0.0078 mM for ethyl 2-([[5-bromo-4-(bromomethyl)pyrimidin-2-yl]carbamoyl]sulfamoyl)benzoate (pH 7.5, 22°C); Escherichia coli [Yu 2007]
- 0.00782 mM for 2-bromo-6-[(4,6-dimethoxypyrimidin-2-yl)oxy]benzoic acid; Saccharomyces cerevisiae [He 2007]
- 0.00786 mM for methyl 2-([[4-ethoxy-6-(methylamino)-1,3,5-triazin-2-yl]carbamoyl]sulfamoyl)benzoate (pH 7.5, 22°C); Escherichia coli [Yu 2007]
- 0.008 mM for N-[(4,6-dimethoxypyrimidin-2-yl)carbamoyl]-2-nitrobenzenesulfonamide (pH 7.5, 22°C); Escherichia coli [Yu 2007]
- 0.008 mM for NC-311 (mutant S506A, pH not specified in the publication, temperature not specified in the publication); Nicotiana tabacum [Yoon 2010]
- 0.00828 mM for 2-[(4,6-dimethoxypyrimidin-2-yl)oxy]-6-(1H-pyrrol-1-yl)benzoic acid; Saccharomyces cerevisiae [He 2007]
- 0.00834 mM for ethyl 2-[[(4-chloro-6-methoxypyrimidin-2-yl)carbamoyl]sulfamoyl]benzoate (pH 7.5, 22°C); Escherichia coli [Yu 2007]
- 0.00874 mM for 2-(3-methoxyphenyl)-4-oxoquinazolin-3(4H)-yl 3-nitrobenzoate (at pH 7.5 and 37°C); Mycobacterium tuberculosis [Lu 2015]
- 0.00897 mM for chlorimuron ethyl (pH and temperature not specified in the publication); Mycobacterium tuberculosis [Gokhale 2015]
- 0.009 mM for chlorimuron ethyl (IC50: 0.009 mM, over 80% inhibition at 0.04 mM); Mycobacterium tuberculosis [Choi 2006]
- 0.0092 mM for ethyl 2-[[(4,6-dimethoxypyrimidin-2-yl)carbamoyl]sulfamoyl]benzoate (pH 7.5, 22°C); Escherichia coli [Yu 2007]
- 0.00957 mM for 2-(3-methoxyphenyl)-4-oxoquinazolin-3(4H)-yl 3-(trifluoromethyl)benzoate (at pH 7.5 and 37°C); Mycobacterium tuberculosis [Lu 2015]
- 0.0096 mM for imazapyr (wild-type, pH 7.5, 30°C); Oryza sativa [Kawai 2007]
- 0.00968 mM for 4-oxo-2-phenylquinazolin-3(4H)-yl 3-nitrobenzoate (at pH 7.5 and 37°C); Mycobacterium tuberculosis [Lu 2015]
- 0.01 mM for sulfometuronmethyl (37°C); Bacillus anthracis [Kalme 2008]
- 0.011 mM for NC-311 (mutant L141A, pH 7.5, 37°C); Mycobacterium tuberculosis [Choi 2010]
- 0.012 mM for L-isoleucine (wild-type, pH 7.5, 37°C); Mycobacterium tuberculosis [Choi 2010]
- 0.012 mM for L-valine (L89A, pH 7.5, 37°C); Mycobacterium tuberculosis [Choi 2010]
- 0.01208 mM for 4-oxo-2-phenylquinazolin-3(4H)-yl 3-chlorobenzoate (at pH 7.5 and 37°C); Mycobacterium tuberculosis [Lu 2015]
- 0.013 mM for Londax (a sulfonylurea herbicide, wild-type enzyme IC50: 0.013 mM); Nicotiana tabacum [Le 2005c]
- 0.0141 mM for 2-chloro-5,5-dimethyl-3-oxocyclohex-1-en-1-yl 4-chlorobenzoate (pH and temperature not specified in the publication); Mycobacterium tuberculosis [Gokhale 2015]
- 0.01413 mM for 3-[(4-nitrobenzoyl)oxy]quinazolin-4(3H)-one (pH and temperature not specified in the publication); Mycobacterium tuberculosis [Gokhale 2015]
- 0.0167 mM for imazaquin (mutant W548L/S627I, pH 7.5, 30°C); Oryza sativa [Kawai 2007]
- 0.0167 mM for imazaquin (pH 7.5, 30°C, mutant enzyme, callus); Oryza sativa [Kawai 2007]
- 0.021 mM for 1-(4,6-dimethoxypyrimidin-2-yl)-5-methoxymethyl-N-(2-isopropyl-6-nitrophenyl)-1H-1,2,4-triazole-3-sulfonamide (pH 7.6, 37°C); Escherichia coli [Pham 2010]
- 0.021 mM for Londax (mutant L141A, pH 7.5, 37°C); Mycobacterium tuberculosis [Choi 2010]
- 0.022 mM for 1-(4,6-dimethoxypyrimidin-2-yl)-5-methyl-N-(2-isopropyl-6-nitrophenyl)-1H-1,2,4-triazole-3-sulfonamide (pH 7.6, 37°C); Escherichia coli [Pham 2010]
- 0.0293 mM for [1,2,4]triazolo[1,5-a]pyrimidine-2-sulfonamide (a triazolopyrimidine derivative herbicide, wild-type enzyme IC50: 0.0293 mM); Nicotiana tabacum [Le 2005c]
- 0.03 mM for 1-(4-chloro-6-methoxypyrimidin-2-yl)-5-methoxy-N-(2-methyl-6-nitrophenyl)-1H-1,2,4-triazole-3-sulfonamide (pH 7.6, 37°C); Escherichia coli [Pham 2010]
- 0.032 mM for 1-(4,6-dimethoxypyrimidin-2-yl)-5-methylthio-N-(2-chloro-6-fluorophenyl)-1H-1,2,4-triazole-3-sulfonamide (pH 7.6, 37°C); Escherichia coli [Pham 2010]
- 0.032 mM for NC-311 (mutant S167A, pH not specified in the publication, temperature not specified in the publication); Nicotiana tabacum [Yoon 2010]
- 0.04 mM for L-isoleucine (R101A, pH 7.5, 37°C); Mycobacterium tuberculosis [Choi 2010]
- 0.048 mM for NC-311 (wild-type, pH 7.5, 37°C); Mycobacterium tuberculosis [Choi 2010]
- 0.05 mM for pyrazosulfuron-ethyl (mutant W548L/S627I, pH 7.5, 30°C); Oryza sativa [Kawai 2007]
- 0.054 mM for NC-311 (wild-type, pH not specified in the publication, temperature not specified in the publication); Nicotiana tabacum [Yoon 2010]
- 0.062 mM for L-isoleucine (mutant S27A, pH 7.5, 37°C); Mycobacterium tuberculosis [Choi 2010]
- 0.065 mM for imazosulfuron (mutant W548L/S627I, pH 7.5, 30°C); Oryza sativa [Kawai 2007]
- 0.1 mM for 2-(3-fluorophenyl)-4-oxoquinazolin-3(4H)-yl 3-(trifluoromethyl)benzoate (IC50 above 0.1 mM, at pH 7.5 and 37°C); Mycobacterium tuberculosis [Lu 2015]
- 0.1 mM for 2-(3-fluorophenyl)-4-oxoquinazolin-3(4H)-yl 3-chlorobenzoate (IC50 above 0.1 mM, at pH 7.5 and 37°C); Mycobacterium tuberculosis [Lu 2015]
- 0.1 mM for 2-(3-fluorophenyl)-4-oxoquinazolin-3(4H)-yl 3-methoxybenzoate (IC50 above 0.1 mM, at pH 7.5 and 37°C); Mycobacterium tuberculosis [Lu 2015]
- 0.1 mM for 2-(3-fluorophenyl)-4-oxoquinazolin-3(4H)-yl benzoate (IC50 above 0.1 mM, at pH 7.5 and 37°C); Mycobacterium tuberculosis [Lu 2015]
- 0.1 mM for 2-(3-methoxyphenyl)-4-oxoquinazolin-3(4H)-yl 3-chlorobenzoate (IC50 above 0.1 mM, at pH 7.5 and 37°C); Mycobacterium tuberculosis [Lu 2015]
- 0.1 mM for 4-oxo-2-m-tolylquinazolin-3(4H)-yl 3-fluorobenzoate (IC50 above 0.1 mM, at pH 7.5 and 37°C); Mycobacterium tuberculosis [Lu 2015]
- 0.1 mM for 4-oxo-2-m-tolylquinazolin-3(4H)-yl 3-methylbenzoate (IC50 above 0.1 mM, at pH 7.5 and 37°C); Mycobacterium tuberculosis [Lu 2015]
- 0.1 mM for 4-oxo-2-m-tolylquinazolin-3(4H)-yl 4-chlorobenzoate (IC50 above 0.1 mM, at pH 7.5 and 37°C); Mycobacterium tuberculosis [Lu 2015]
- 0.1 mM for 4-oxo-2-m-tolylquinazolin-3(4H)-yl 4-methylbenzoate (IC50 above 0.1 mM, at pH 7.5 and 37°C); Mycobacterium tuberculosis [Lu 2015]
- 0.1 mM for 4-oxo-2-m-tolylquinazolin-3(4H)-yl benzoate (IC50 above 0.1 mM, at pH 7.5 and 37°C); Mycobacterium tuberculosis [Lu 2015]
- 0.1 mM for 4-oxo-2-m-tolylquinazolin-3(4H)-yl-3-(trifluoromethyl)benzoate (IC50 above 0.1 mM, at pH 7.5 and 37°C); Mycobacterium tuberculosis [Lu 2015]
- 0.1 mM for 4-oxo-2-o-tolylquinazolin-3(4H)-yl 3-fluorobenzoate (IC50 above 0.1 mM, at pH 7.5 and 37°C); Mycobacterium tuberculosis [Lu 2015]
- 0.1 mM for 4-oxo-2-phenylquinazolin-3(4H)-yl 2-methylbenzoate (IC50 above 0.1 mM, at pH 7.5 and 37°C); Mycobacterium tuberculosis [Lu 2015]
- 0.1 mM for 4-oxo-2-phenylquinazolin-3(4H)-yl 3-fluorobenzoate (IC50 above 0.1 mM, at pH 7.5 and 37°C); Mycobacterium tuberculosis [Lu 2015]
- 0.1 mM for 4-oxo-2-phenylquinazolin-3(4H)-yl 3-methoxybenzoate (IC50 above 0.1 mM, at pH 7.5 and 37°C); Mycobacterium tuberculosis [Lu 2015]
- 0.1 mM for 4-oxo-2-phenylquinazolin-3(4H)-yl 3-methylbenzoate (IC50 above 0.1 mM, at pH 7.5 and 37°C); Mycobacterium tuberculosis [Lu 2015]
- 0.1 mM for 4-oxo-2-phenylquinazolin-3(4H)-yl 4-chlorobenzoate (IC50 above 0.1 mM, at pH 7.5 and 37°C); Mycobacterium tuberculosis [Lu 2015]
- 0.1 mM for 4-oxo-2-phenylquinazolin-3(4H)-yl 4-methylbenzoate (IC50 above 0.1 mM, at pH 7.5 and 37°C); Mycobacterium tuberculosis [Lu 2015]
- 0.1 mM for 4-oxo-2-phenylquinazolin-3(4H)-yl benzoate (IC50 above 0.1 mM, at pH 7.5 and 37°C); Mycobacterium tuberculosis [Lu 2015]
- 0.2763 mM for sulfometuron methyl (pH 7.5, 37°C, recombinant enzyme); Haemophilus influenzae [Choi 2007a]
- 0.32 mM for L-isoleucine (L89A, pH 7.5, 37°C); Mycobacterium tuberculosis [Choi 2010]
- 200 mM for pyriftalid (pH 7.0, 30°C, recombinant wild-type enzyme); Arabidopsis thaliana [Brosnan 2016]

KM:
- Michaelis-Menten kinetics and optimal reaction conditions, overview; Enterococcus faecalis [Lee 2013b]
- Michaelis-Menten steady-state kinetic analysis, overview; Thermotoga maritima [Eram 2015]
- activity is dependent on the ionic strength of the buffer and diminishes considerably (approximately 80%) when assayed in buffers with less than 100 mM concentrations. At concentrations higher than 100 mM the activity levels are quite similar (tested up to 500 mM); Thermotoga maritima [Eram 2015]
- binding kinetics of Mg2+ and thiamine diphosphate with wild-type enzyme and mutant enzymes, overview; Enterococcus faecalis [Lee 2015]
- cofactor affinities of wild-type and mutant enzymes, overview; Nicotiana tabacum [Le 2005b]
- kinetics; Escherichia coli, Saccharomyces cerevisiae, Mycobacterium tuberculosis [Vinogradov 2005, Lee 2006, Choi 2005]
- kinetics of isozymes; Escherichia coli [Chipman 2006]
- kinetics of wild-type and mutant enzymes; Nicotiana tabacum [Le 2005c]
- kinetics or recombinant wild-type and reconstituted isozymes AHAS I, exclusive binding model; Escherichia coli [Vinogradov 2006]
- non-hyperbolic substrate-saturation curve, involving interaction between the active sites of the dimer; Arabidopsis thaliana [Chang 1997a]
- steady-state kinetics at different reaction conditions; Nicotiana tabacum [Kim 2005]
- steady-state kinetics of recombinant wild-type and mutant enzymes, cofactor binding parameters, overview; Nicotiana tabacum [Karim 2006]
- substrate and cofactor kinetics of wild-type and mutant enzymes, overview; Enterococcus faecalis [Lee 2013a]
- 0.0028 mM for pyruvate (pH 7.5, 37°C, recombinant His6-tagged mutant H84A); Mycobacterium tuberculosis [Baig 2014]
- 0.0028 mM for pyruvate (pH 7.5, 37°C, recombinant His6-tagged mutant H84T); Mycobacterium tuberculosis [Baig 2014]
- 0.0028 mM for pyruvate (pH 7.5, 37°C, recombinant His6-tagged mutant Q86A); Mycobacterium tuberculosis [Baig 2014]
- 0.0028 mM for pyruvate (pH 7.5, 37°C, recombinant His6-tagged wild-type enzyme); Mycobacterium tuberculosis [Baig 2014]
- 0.0028 mM for pyruvate (wild type enzyme, at pH 7.5 and 37°C); Mycobacterium tuberculosis [Baig 2014]
- 0.0117 mM for pyruvate (wild-type enzyme); Nicotiana tabacum [Le 2005b]
- 0.0289 mM for pyruvate (mutant R372S/F373P/D374V/D375E); Nicotiana tabacum [Le 2005b]
- 0.0757 mM for pyruvate (mutant R372S/F373P/D374V/D375E/R376Y); Nicotiana tabacum [Le 2005b]
- 0.141 mM for pyruvate (mutant enzyme Q86A, at pH 7.5 and 37°C); Mycobacterium tuberculosis [Baig 2014]
- 0.15 mM for pyruvate (mutant enzyme H84A, at pH 7.5 and 37°C); Mycobacterium tuberculosis [Baig 2014]
- 0.213 mM for pyruvate (mutant enzyme H84T, at pH 7.5 and 37°C); Mycobacterium tuberculosis [Baig 2014]
- 0.28 mM for thiamine diphosphate; Bacillus anthracis [Choi 2007b]
- 0.33 mM for pyruvate (mutant C83T, pH 7.6, 37°C); Escherichia coli [Belenky 2012]
- 0.5 mM for pyruvate; Methanococcus voltae [Xing 1987]
- 1 mM for 2-oxobutanoate (at 1.5 mM pyruvate); Escherichia coli [Eoyang 1988]
- 1 mM for pyruvate (pH 7.6, isoenzyme AHAS I); Escherichia coli [Barak 1987]
- 1-1.3 mM for pyruvate (mutant DELTAW548, presence of bispyribac-sodium, pH 7.5, 37°C); Oryza sativa Japonica Group [Fang 2020]
- 1-2.1 mM for pyruvate (mutant DELTAW548, presence of imazethapyr, pH 7.5, 37°C); Oryza sativa Japonica Group [Fang 2020]
- 1.08 mM for pyruvate (mutant F147R, pH 7.5, 37°C); Mycobacterium tuberculosis [Choi 2010]
- 1.09 mM for pyruvate (mutant enzyme W574L, at pH 7.5 and 37°C); Descurainia sophia [Yang 2018]
- 1.1 mM for pyruvate (mutant Q487S, pH 7.0, 37°C); Bacillus subtilis [Atsumi 2009]
- 1.18 mM for pyruvate (wild-type, pH 7.5, 37°C); Mycobacterium tuberculosis [Choi 2010]
- 1.19 mM for pyruvate (mutant enzyme P197T, at pH 7.5 and 37°C); Descurainia sophia [Yang 2018]
- 1.2 mM for pyruvate (mutant C83S, pH 7.6, 37°C); Escherichia coli [Belenky 2012]
- 1.3 mM for pyruvate (isoenzyme I); Escherichia coli [DeFelice 1978]
- 1.37 mM for 2-oxobutanoate (pH 7.5, 37°C); Nicotiana tabacum [Lee 2002]
- 1.37 mM for pyruvate (at pH 6.8 and 37°C); Enterococcus faecalis [Lee 2013b]
- 1.37 mM for pyruvate (mutant enzyme P197L, at pH 7.5 and 37°C); Descurainia sophia [Yang 2018]
- 1.37 mM for pyruvate (pH 6.8, 37°C, recombinant enzyme); Enterococcus faecalis [Lee 2013b]
- 1.37 mM for pyruvate (pH 7.5, 37°C, recombinant wild-type enzyme); Enterococcus faecalis [Lee 2015]
- 1.37 mM for pyruvate (recombinant wild-type enzyme, pH and temperature not specified in the publication); Enterococcus faecalis [Lee 2013a]
- 1.37 mM for pyruvate (wild type enzyme, at pH 6.8 and 37°C); Enterococcus faecalis [Lee 2015]
- 1.37 mM for pyruvate (wild type enzyme, pH and temperature not specified in the publication); Enterococcus faecalis [Lee 2013a]
- 1.38 mM for pyruvate (mutant S539R, pH not specified in the publication, temperature not specified in the publication); Nicotiana tabacum [Yoon 2010]
- 1.38 mM for pyruvate (mutant enzyme P197H, at pH 7.5 and 37°C); Descurainia sophia [Yang 2018]
- 1.46 mM for pyruvate (mutant enzyme P197S, at pH 7.5 and 37°C); Descurainia sophia [Yang 2018]
- 1.5 mM for pyruvate (mutant C83A, pH 7.6, 37°C); Escherichia coli [Belenky 2012]
- 1.5-2 mM for pyruvate (mutant enzyme D376E, at pH 7.5 and 37°C); Descurainia sophia [Yang 2018]
- 1.56 mM for pyruvate (pH 7.0, 37°C, holoenzyme); Mycobacterium tuberculosis [Choi 2005]
- 1.6 mM for pyruvate (mutant Q487G, pH 7.0, 37°C); Bacillus subtilis [Atsumi 2009]
- 1.7 mM for pyruvate (mutant enzyme E49D, pH and temperature not specified in the publication); Enterococcus faecalis [Lee 2013a]
- 1.7 mM for pyruvate (recombinant mutant E49D, pH and temperature not specified in the publication); Enterococcus faecalis [Lee 2013a]
- 1.74 mM for pyruvate (wild type enzyme, at pH 7.5 and 37°C); Descurainia sophia [Yang 2018]
- 1.89 mM for pyruvate (mutant L141A, pH 7.5, 37°C); Mycobacterium tuberculosis [Choi 2010]
- 10 mM for pyruvate; Leuconostoc mesenteroides [Phalip 1995]
- 10 mM for pyruvate (30°C, 60 ng protein in assay); Leuconostoc lactis [Carroll 1999]
- 10 mM for pyruvate (pH 7.0, 37°C, isoform ALS I); Hordeum vulgare [Yoon 2003b]
- 10.54 mM for pyruvate (mutant S506A, pH not specified in the publication, temperature not specified in the publication); Nicotiana tabacum [Yoon 2010]
- 10.6 mM for pyruvate (pH 7.6, isoenzyme AHAS II); Salmonella enterica subsp. enterica serovar Typhimurium [Barak 1987]
- 100 mM for pyruvate (Km-value of the second active site); Arabidopsis thaliana [Chang 1997a]
- 104 mM for pyruvate (mutant with a deleted C-terminal domain in the regulatory subunit IlvN, pH 7.3, 37°C, presence of 10 mM L-isoleucine); Corynebacterium glutamicum [Blombach 2009]
- 104 mM for pyruvate (mutant with a deleted C-terminal domain in the regulatory subunit IlvN, pH 7.3, 37°C, presence of 10 mM L-leucine); Corynebacterium glutamicum [Blombach 2009]
- 104 mM for pyruvate (mutant with a deleted C-terminal domain in the regulatory subunit IlvN, pH 7.3, 37°C, presence of 10 mM L-valine); Corynebacterium glutamicum [Blombach 2009]
- 109.3 mM for pyruvate (mutant D375A, pH 7.5, 37°C); Nicotiana tabacum [Le 2005a]
- 109.4 mM for pyruvate (mutant K255F, pH 7.5, 37°C); Nicotiana tabacum [Yoon 2002]
- 11 mM for pyruvate (pH 7.0, 37°C, isoform ALS II); Hordeum vulgare [Yoon 2003b]
- 11.2 mM for pyruvate (mutant W464L with His-tag, pH 7.6, 37°C); Escherichia coli [Tittmann 2005]
- 11.4 mM for pyruvate (mutant enzyme S627N, in the presence of imazethapyr, at pH 7.5 and 20°C); Oryza sativa Indica Group [Piao 2018]
- 11.48 mM for pyruvate (mutant S167R, pH not specified in the publication, temperature not specified in the publication); Nicotiana tabacum [Yoon 2010]
- 11.7 mM for pyruvate (pH 7.5, wild-type enzyme); Nicotiana tabacum [Le 2005c]
- 11.7 mM for pyruvate (wild-type, pH 7.5, 37°C); Nicotiana tabacum [Le 2005a]
- 11.9 mM for pyruvate (pH 7.5, 37°C); Mycobacterium tuberculosis [Singh 2011]
- 110.6 mM for pyruvate (mutant Q110E, pH 7.6, 37°C); Escherichia coli [Vyazmensky 2011]
- 113.9 mM for pyruvate (pH 7.5, mutant R141K); Nicotiana tabacum [Le 2005c]
- 115.5 mM for pyruvate (mutant K255Q, pH 7.5, 37°C); Nicotiana tabacum [Yoon 2002]
- 116.8 mM for pyruvate (pH 7.5, mutant R141F); Nicotiana tabacum [Le 2005c]
- 12 mM for pyruvate (large subunit, pH 8.0, 60°C); Geobacillus stearothermophilus [Porat 2004]
- 12.1 mM for pyruvate (wild-type recombinant enzyme); Nicotiana tabacum [Chang 1997b]
- 124 mM for pyruvate (mutant R289Q, pH 7.6, 37°C); Escherichia coli [Belenky 2012]
- 13 mM for pyruvate; Bacillus subtilis [Holtzclaw 1975]
- 13 mM for pyruvate (mutant L476M, pH 7.6, 37°C); Escherichia coli [Belenky 2012]
- 13.6 mM for pyruvate (wild-type, pH 7.0, 37°C); Bacillus subtilis [Atsumi 2009]
- 13.68 mM for pyruvate (mutant C607S, pH 7.5, 37°C); Nicotiana tabacum [Shin 2000]
- 13.71 mM for pyruvate (mutant H392M, 37°C, pH 7.5); Nicotiana tabacum [Oh 2001]
- 13.8 mM for pyruvate (mutant V375A, pH 7.6, 37°C); Escherichia coli [Steinmetz 2010]
- 14.68 mM for pyruvate (mutant enzyme Q112N, at pH 6.8 and 37°C); Enterococcus faecalis [Lee 2015]
- 14.68 mM for pyruvate (pH 7.5, 37°C, recombinant mutant Q112N); Enterococcus faecalis [Lee 2015]
- 148 mM for pyruvate (pH 7.5, 37°C, recombinant mutant W573F); Nicotiana tabacum [Karim 2006]
- 15.05 mM for pyruvate (wild-type, pH 7.5, 37°C); Nicotiana tabacum [Shin 2000]
- 16.09 mM for pyruvate (wild-type, 37°C, pH 7.5); Nicotiana tabacum [Oh 2001]
- 16.24 mM for pyruvate (mutant enzyme E49Q, pH and temperature not specified in the publication); Enterococcus faecalis [Lee 2013a]
- 16.24 mM for pyruvate (recombinant mutant E49Q, pH and temperature not specified in the publication); Enterococcus faecalis [Lee 2013a]
- 16.4 mM for pyruvate (at pH 7.0 and 80°C); Thermotoga maritima [Eram 2015]
- 16.4 mM for pyruvate (pH 7.0, 80°C); Thermotoga maritima [Eram 2015]
- 16.4 mM for pyruvate (pH 7.0, 85°C, recombinant catalytic subunit); Thermotoga maritima [Eram 2015]
- 16.43 mM for pyruvate (mutant enzyme Q411E, at pH 6.8 and 37°C); Enterococcus faecalis [Lee 2015]
- 16.43 mM for pyruvate (pH 7.5, 37°C, recombinant mutant Q411E); Enterococcus faecalis [Lee 2015]
- 167.4 mM for pyruvate (pH 7.5, mutant R372F); Nicotiana tabacum [Le 2005c]
- 17 mM for pyruvate; Neurospora crassa, Claviceps purpurea [Glatzer 1972, Maier 1989]
- 17.06 mM for pyruvate (wild-type, pH 7.5, 37°C); Nicotiana tabacum [Yoon 2002]
- 17.3 mM for pyruvate (mutant F109M, pH 7.6, 37°C); Escherichia coli [Steinmetz 2010]
- 17.5 mM for pyruvate (pH 7.5, 37°C); Pseudomonas sp. [Lang 2011]
- 17.9 mM for pyruvate (mutant V391A, pH 7.6, 37°C); Escherichia coli [Belenky 2012]
- 19.78 mM for pyruvate (mutant enzyme Q112E, at pH 6.8 and 37°C); Enterococcus faecalis [Lee 2015]
- 19.78 mM for pyruvate (pH 7.5, 37°C, recombinant mutant Q112E); Enterococcus faecalis [Lee 2015]
- 2.1 mM for pyruvate; Euglena gracilis [Oda 1982]
- 2.2 mM for pyruvate (pH 7.0, 30°C, sulfonylurea-resistant biotype); Schoenoplectiella juncoides [Tanaka 2003]
- 2.3 mM for pyruvate; Methanococcus aeolicus [Xing 1987]
- 2.49 mM for pyruvate (wild-type, pH 7.5, 37°C); Mycobacterium tuberculosis [Choi 2010]
- 2.6 mM for pyruvate (native protein); Escherichia coli [Hill 1997]
- 2.76 mM for pyruvate (catalytic subunit); Mycobacterium tuberculosis [Choi 2006]
- 2.76 mM for pyruvate (pH 7.0, 37°C, catalytic subunit); Mycobacterium tuberculosis [Choi 2005]

Enzyme: EC 2.2.1.6: acetolactate synthase.

References:
[Xing 1987] Xing, R.; Whitman, W.B. Sulfometuron methyl-sensitive and -resistant acetolactate synthases of the archaebacteria Methanococcus spp. (1987), J. Bacteriol., 169, 4486-4492.
[Barak 1987] Barak, Z.; Chipman, D.M.; Gollop, N. Physiological implications of the specificity of acetohydroxy acid synthase isozymes of enteric bacteria (1987), J. Bacteriol., 169, 3750-3756.
[Oda 1982] Oda, Y.; Nakano, Y.; Kitaoka, S. Properties and regulation of valine-sensitive acetolactate synthase from mitochondria of Euglena gracilis (1982), J. Gen. Microbiol., 128, 1211-1216.
[DeFelice 1978] DeFelice, M.; Squires, C.; Levinthal, M. A comparative study of the acetohydroxy acid synthase isoenzymes of Escherichia coli K-12 (1978), Biochim. Biophys. Acta, 541, 9-17.
[Holtzclaw 1975] Holtzclaw, W.D.; Chapman, L.F Degradative acetolactate synthase of Bacillus subtilis: purification and properties (1975), J. Bacteriol., 121, 917-922.
[Glatzer 1972] Glatzer, L.; Eakin, E.; Wagner, R.P. Acetohydroxy acid synthetase with a pH optimum of 7.5 from Neurospora crassa mitochondria: characterization and partial purification (1972), J. Bacteriol., 112, 453-464.
[Chang 1997a] Chang, A.K.; Duggleby, R.G. Expression, purification and characterization of Arabidopsis thaliana acetohydroxyacid synthase (1997), Biochem. J., 327, 161-169.
[Hill 1997] Hill, C.H.; Pang, S.S.; Duggleby, R.G. Purification of Escherichia coli acetohydroxyacid synthase isoenzyme II and reconstitution of active enzyme from its individual pure subunits (1997), Biochem. J., 327, 891-898.
[Maier 1989] Maier, W.; Luthra, R.; Gröger, D. Acetohydroxyacid synthase from Claviceps purpurea: partial purification and characterization (1989), J. Basic Microbiol., 29, 483-490.
[Eoyang 1988] Eoyang, L.; Silverman, P.M. Purification and assays of acetolactate synthase I from Escherichia coli K-12 (1988), Methods Enzymol., 166, 435-445.
[Phalip 1995] Phalip, V.; Schmitt, P.; Divies, C. Purification and characterization of the catabolic alpha-acetolactate synthase from Leuconostoc mesenteroides subsp. cremonis (1995), Curr. Microbiol., 31, 316-321.
[Chang 1997b] Chang, S.I.; Kang, M.K.; Choi, J.D.; Namgoong, S.K. Soluble overexpression in Escherichia coli, and purification and characterization of wild-type recombinant tobacco acetolactate synthase (1997), Biochem. Biophys. Res. Commun., 234, 549-553.
[Shin 2000] Shin, H.J.; Chong, C.K.; Chang, S.I.; Choi, J.D. Structural and functional role of cysteinyl residues in tobacco acetolactate synthase (2000), Biochem. Biophys. Res. Commun., 271, 801-806.
[Oh 2001] Oh, K.J.; Park, E.J.; Yoon, M.Y.; Han, T.R.; Choi, J.D. Roles of histidine residues in tobacco acetolactate synthase (2001), Biochem. Biophys. Res. Commun., 282, 1237-1243.
[Yoon 2002] Yoon, T.Y.; Chung, S.M.; Chang, S.I.; Yoon, M.Y.; Hahn, T.R.; Choi, J.D. Roles of lysine 219 and 255 residues in tobacco acetolactate synthase (2002), Biochem. Biophys. Res. Commun., 293, 433-439.
[Le 2005a] Le, D.T.; Yoon, M.Y.; Tae Kim, Y.; Choi, J.D. Two consecutive aspartic acid residues conferring herbicide resistance in tobacco acetohydroxy acid synthase (2005), Biochim. Biophys. Acta, 1749, 103-112.
[Lee 2002] Lee, B.W.; Choi, J.D.; Yoon, M.Y. Steady-state kinetics of the recombinant acetohydroxy acid synthase from tobacco (2002), Bull. Korean Chem. Soc., 23, 765-768.
[Carroll 1999] Carroll, N.M.; Ross, R.P.; Kelly, S.M.; Price, N.C.; Sheehan, D.; Cogan, T.M. Characterization of recombinant acetolactate synthase from Leuconostoc lactis NCW1 (1999), Enzyme Microb. Technol., 25, 61-67.
[Yoon 2003b] Yoon, J.M.; Yoon, M.Y.; Kim, Y.T.; Choi, J.D. Characterization of two forms of acetolactate synthase from barley (2003), J. Biochem. Mol. Biol., 36, 456-461.
[Tanaka 2003] Tanaka, Y. Properties of acetolactate synthase from sulfonylurea-resistant Scirpus juncoides Roxb. var. ohwianus T. Koyama (2003), Pestic. Biochem. Physiol., 77, 147-153.
[Tittmann 2005] Tittmann, K.; Vyazmensky, M.; Hubner, G.; Barak, Z.; Chipman, D.M. The carboligation reaction of acetohydroxyacid synthase II: steady-state intermediate distributions in wild type and mutants by NMR (2005), Proc. Natl. Acad. Sci. USA, 102, 553-558.
[Vinogradov 2005] Vinogradov, M.; Kaplun, A.; Vyazmensky, M.; Engel, S.; Golbik, R.; Tittmann, K.; Uhlemann, K.; Meshalkina, L.; Barak, Z.; Huebner, G.; Chipman, D.M. Monitoring the acetohydroxy acid synthase reaction and related carboligations by circular dichroism spectroscopy (2005), Anal. Biochem., 342, 126-133.
[Lee 2006] Lee, Y.T.; Duggleby, R.G. Mutations in the regulatory subunit of yeast acetohydroxyacid synthase affect its activation by MgATP (2006), Biochem. J., 395, 331-336.
[Vinogradov 2006] Vinogradov, V.; Vyazmensky, M.; Engel, S.; Belenky, I.; Kaplun, A.; Kryukov, O.; Barak, Z.; Chipman, D.M. Acetohydroxyacid synthase isozyme I from Escherichia coli has unique catalytic and regulatory properties (2006), Biochim. Biophys. Acta, 1760, 356-363.
[Kim 2005] Kim, J.; Choi, J.; Kim, B.; Yoon, M. Characterization of the catalytic properties of recombinant acetohydroxyacid synthase from tobacco (2005), Bull. Korean Chem. Soc., 26, 260-264.
[Le 2005b] Le, D.T.; Choi, J. FAD-independent and herbicide-resistant mutants of tobacco acetohydroxy acid synthase (2005), Bull. Korean Chem. Soc., 26, 916-920.
[Choi 2006] Choi, K.; Noh, K.M.; Choi, J.; Park, J.; Won, H.; Kim, J.; Kim, J.; Yoon, M. Sulfonylurea is a non-competitive inhibitor of acetohydroxyacid synthase from Mycobacterium tuberculosis (2006), Bull. Korean Chem. Soc., 27, 1697-1700.
[Karim 2006] Karim, M.; Shim, M.; Kim, J.; Choi, K.; Kim, J.; Choi, J.; Yoon, M. The catalytic role of the W573 in the mobile loop of recombinant acetohydroxyacid synthase from tobacco (2006), Bull. Korean Chem. Soc., 27, 549-555.
[Chipman 2006] Chipman, D.M.; Duggleby, R.G.; Tittmann, K. Mechanisms of acetohydroxyacid synthases (2006), Curr. Opin. Chem. Biol., 10, 88.
[Choi 2005] Choi, K.J.; Yu, Y.G.; Hahn, H.G.; Choi, J.D.; Yoon, M.Y. Characterization of acetohydroxyacid synthase from Mycobacterium tuberculosis and the identification of its new inhibitor from the screening of a chemical library (2005), FEBS Lett., 579, 4903-4910.
[Le 2005c] Le, D.T.; Yoon, M.Y.; Kim, Y.T.; Choi, J.D. Roles of three well-conserved arginine residues in mediating the catalytic activity of tobacco acetohydroxy acid synthase (2005), J. Biochem., 138, 35-40.
[Blombach 2009] Blombach, B.; Hans, S.; Bathe, B.; Eikmanns, B.J. Acetohydroxyacid synthase, a novel target for improvement of L-lysine production by Corynebacterium glutamicum (2009), Appl. Environ. Microbiol., 75, 419-427.
[Atsumi 2009] Atsumi, S.; Li, Z.; Liao, J.C. Acetolactate synthase from Bacillus subtilis serves as a 2-ketoisovalerate decarboxylase for isobutanol biosynthesis in Escherichia coli (2009), Appl. Environ. Microbiol., 75, 6306-6311.
[Choi 2007a] Choi, K.J.; Noh, K.M.; Kim, D.E.; Ha, B.H.; Kim, E.E.; Yoon, M.Y. Identification of the catalytic subunit of acetohydroxyacid synthase in Haemophilus influenzae and its potent inhibitors (2007), Arch. Biochem. Biophys., 466, 24-30.
[Choi 2007b] Choi, K.; Pham, C.N.; Jung, H.; Han, S.; Choi, J.; Kim, J.; Yoon, M. Expression of acetohydroxyacid synthase from Bacillus anthracis and its potent inhibitors (2007), Bull. Korean Chem. Soc., 28, 1109-1113.
[Yu 2007] Yu, Z.; Niu, C.; Ban, S.; Wen, X.; Xi, Z. Study on structure-activity relationship of mutation-dependent herbicide resistance acetohydroxyacid synthase through 3D-QSAR and mutation (2007), Chin. Sci. Bull., 52, 1929-1941.
[Kalme 2008] Kalme, S.; Pham, C.; Gedi, V.; Le, D.; Choi, J.; Kim, S.; Yoon, M. Inhibitors of Bacillus anthracis acetohydroxyacid synthase (2008), Enzyme Microb. Technol., 43, 270-275.
[He 2007] He, Y.Z.; Li, Y.X.; Zhu, X.L.; Xi, Z.; Niu, C.; Wan, J.; Zhang, L.; Yang, G.F. Rational design based on bioactive conformation analysis of pyrimidinylbenzoates as acetohydroxyacid synthase inhibitors by integrating molecular docking, CoMFA, CoMSIA, and DFT calculations (2007), J. Chem. Inf. Model., 47, 2335-2344.
[Kawai 2007] Kawai, K.; Kaku, K.; Izawa, N.; Shimizu, T.; Fukuda, A.; Tanaka, Y. A novel mutant acetolactate synthase gene from rice cells, which confers resistance to ALS-inhibiting herbicides (2007), J. Pestic. Sci., 32, 89-98.
[Steinmetz 2010] Steinmetz, A.; Vyazmensky, M.; Meyer, D.; Barak, Z.E.; Golbik, R.; Chipman, D.M.; Tittmann, K. Valine 375 and phenylalanine 109 confer affinity and specificity for pyruvate as donor substrate in acetohydroxy acid synthase isozyme II from Escherichia coli (2010), Biochemistry, 49, 5188-5199.
[Vyazmensky 2011] Vyazmensky, M.; Steinmetz, A.; Meyer, D.; Golbik, R.; Barak, Z.; Tittmann, K.; Chipman, D.M. Significant catalytic roles for Glu47 and Gln 110 in all four of the C-C bond-making and -breaking steps of the reactions of acetohydroxyacid synthase II (2011), Biochemistry, 50, 3250-3260.
[Yoon 2010] Yoon, M.; Gedi, V.; Kim, J.; Park, Y.; Kim, D.; Park, E.; Choi, J. Structural and functional evaluation of three well-conserved serine residues in tobacco acetohydroxyacid synthase (2010), Biochimie, 92, 65-70.
[Pham 2010] Pham, N.C.; Moon, J.Y.; Cho, J.H.; Lee, S.J.; Park, J.S.; Kim, D.E.; Park, Y.; Yoon, M.Y. Characterization of acetohydroxyacid synthase I from Escherichia coli K-12 and identification of its inhibitors (2010), Biosci. Biotechnol. Biochem., 74, 2281-2286.
[Lang 2011] Lang, Z.F.; Shen, J.J.; Cai, S.; Zhang, J.; He, J.; Li, S.P. Expression, characterization, and site-directed mutation of a multiple herbicide-resistant acetohydroxyacid synthase (rAHAS) from Pseudomonas sp. Lm10 (2011), Curr. Microbiol., 63, 145-150.
[Choi 2010] Choi, J.; Gedi, V.; Pham, C.; Ryu, K.; Lee, H.; Kim, G.; Yoon, M. Site-directed mutagenesis of catalytic and regulatory subunits of Mycobacterium tuberculosis acetohydroxyacid synthase (2010), Enzyme Microb. Technol., 46, 304-308.
[Belenky 2012] Belenky, I.; Steinmetz, A.; Vyazmensky, M.; Barak, Z.; Tittmann, K.; Chipman, D.M. Many of the functional differences between acetohydroxyacid synthase (AHAS) isozyme I and other AHASs are a result of the rapid formation and breakdown of the covalent acetolactate-thiamin diphosphate adduct in AHAS I (2012), FEBS J., 279, 1967-1979.
[Singh 2011] Singh, V.; Chandra, D.; Srivastava, B.S.; Srivastava, R. Biochemical and transcription analysis of acetohydroxyacid synthase isoforms in Mycobacterium tuberculosis identifies these enzymes as potential targets for drug development (2011), Microbiology, 157, 29-37.
[Eram 2015] Eram, M.; Sarafuddin, B.; Gong, F.; Ma, K. Characterization of acetohydroxyacid synthase from the hyperthermophilic bacterium (2015), Biochem. Biophys. Rep., 4, 89-97.
[Lee 2013a] Lee, M.; Lee, S.; Cho, J.; Ryu, S.; Koo, B.; Yoon, M. Role of a highly conserved and catalytically important glutamate-49 in the Enterococcus faecalis acetolactate synthase (2013), Bull. Korean Chem. Soc., 34, 669-672.
[Gokhale 2015] Gokhale, K.; Tilak, B. Mechanisms of bacterial acetohydroxyacid synthase (AHAS) and specific inhibitors of Mycobacterium tuberculosis AHAS as potential drug candidates against tuberculosis (2015), Curr. Drug Targets, 16, 689-699.
[Lee 2013b] Lee, S.; Kim, J.; La, I.; Kim, S.; Yoon, M. Characterization of recombinant FAD-independent catabolic acetolactate synthase from Enterococcus faecalis V583 (2013), Enzyme Microb. Technol., 52, 54-59.
[Baig 2014] Baig, I.A.; Moon, J.Y.; Kim, M.S.; Koo, B.S.; Yoon, M.Y. Structural and functional significance of the highly-conserved residues in Mycobacterium tuberculosis acetohydroxyacid synthase (2014), Enzyme Microb. Technol., 58-59, 52-59.
[Lee 2015] Lee, S.C.; Jung, I.P.; Baig, I.A.; Chien, P.N.; La, I.J.; Yoon, M.Y. Mutational analysis of critical residues of FAD-independent catabolic acetolactate synthase from Enterococcus faecalis V583 (2015), Int. J. Biol. Macromol., 72, 104-109.
[Brosnan 2016] Brosnan, J.T.; Vargas, J.J.; Breeden, G.K.; Grier, L.; Aponte, R.A.; Tresch, S.; Laforest, M. A new amino acid substitution (Ala-205-Phe) in acetolactate synthase (ALS) confers broad spectrum resistance to ALS-inhibiting herbicides (2016), Planta, 243, 149-159.
[Porat 2004] Porat, I.; Vinogradov, M.; Vyazmensky, M.; Lu, C.D.; Chipman, D.M.; Abdelal, A.T.; Barak, Z. Cloning and characterization of acetohydroxyacid synthase from Bacillus stearothermophilus (2004), J. Bacteriol., 186, 570-574.
[Lu 2015] Lu, W.; Baig, I.A.; Sun, H.J.; Cui, C.J.; Guo, R.; Jung, I.P.; Wang, D.; Dong, M.; Yoon, M.Y.; Wang, J.G. Synthesis, crystal structure and biological evaluation of substituted quinazolinone benzoates as novel antituberculosis agents targeting acetohydroxyacid synthase (2015), Eur. J. Med. Chem., 94, 298-305 .
[Yang 2018] Yang, Q.; Deng, W.; Wang, S.; Liu, H.; Li, X.; Zheng, M. Effects of resistance mutations of Pro197, Asp376 and Trp574 on the characteristics of acetohydroxyacid synthase (AHAS) isozymes (2018), Pest Manag. Sci., 74, 1870-1879 .
[Piao 2018] Piao, Z.; Wang, W.; Wei, Y.; Zonta, F.; Wan, C.; Bai, J.; Wu, S.; Wang, X.; Fang, J. Characterization of an acetohydroxy acid synthase mutant conferring tolerance to imidazolinone herbicides in rice (Oryza sativa) (2018), Planta, 247, 693-703 .
[Fang 2020] Fang, J.; Wan, C.; Wang, W.; Ma, L.; Wang, X.; Cheng, C.; Zhou, J.; Qiao, Y.; Wang, X. Engineering herbicide-tolerance rice expressing an acetohydroxyacid synthase with a single amino acid deletion (2020), Int. J. Mol. Sci., 21, 1265.